Organism: Acidiphilium cryptum (strain JF-5)

Member: Elongation factor P, gene efp (Acry_1706), UniProt A5FZ78
  Location: Cytoplasm
  Function: Involved in peptide bond synthesis. Stimulates efficient translation and peptide-bond synthesis on native or reconstituted 70S ribosomes in vitro. Probably functions indirectly by altering the affinity of the ribosome for aminoacyl-tRNA, thus increasing their reactivity as acceptors for peptidyl transferase.
  Evidence for the pathway: by sequence model

Pathway: polypeptide chain elongation (protein biosynthesis) in Acidiphilium cryptum (strain JF-5).
